Organism: Homo sapiens
EC: 4.2.1.1, 4.2.1.69
Location: Cytoplasm
General function: Involved in carbonate dehydratase activity
Specific function: Reversible hydration of carbon dioxide. Can hydrates cyanamide to urea.
Domains: Carb_anhydrase (PF00194)

## Reactions
Hydrogen carbonate = CO(2)+ Water = CO(2) (experimental data)
reaction R00132 (experimental data)

## Associated metabolites
Zinc; Carbon dioxide; Water; Hydrogen carbonate; Verapamil; Amlodipine; Hydrochlorothiazide; Methyclothiazide (PMID 10713865, 9546276, 19119014); Ethoxzolamide (PMID 10995826, 12956733, 7929150, 6816217, 10649985, 19520577); Methocarbamol (PMID 1460006); Bendroflumethiazide (PMID 17139284, 17016423); Benzthiazide (PMID 17139284, 17016423); Cyclothiazide (PMID 9929558, 8882618, 8793745, 9685234, 8003661); Methazolamide (PMID 15110853, 14684332, 10533697, 10649985, 9336012); Hydroflumethiazide (PMID 17139284, 17016423, 19119014); Acetazolamide (PMID 8667211, 10651143, 11430635, 10713865, 12956733, 18336310); Dorzolamide (PMID 8070313, 9029437, 8875343); Chlorothiazide (PMID 10713865, 10954127); Zonisamide (PMID 15837316, 18537527, 18343915, 8494570, 18782051, 18162396, 17762320, 17582922); Trichlormethiazide (PMID 17139284, 17016423, 19119014); Ethinamate (PMID 1460006); Diazoxide (PMID 15306243, 8298083, 7585327, 9439778, 7681475); Dichlorphenamide (PMID 14684332, 9336012, 17228881, 19648295, 19019313); Brinzolamide (PMID 14684332, 11224713); Quinethazone (PMID 18600270, 18374572, 18336309); Cyanamide

## Pathways
Betazole Action Pathway (SMP00736); Cimetidine Action Pathway (SMP00232); Esomeprazole Action Pathway (SMP00225); Famotidine Action Pathway (SMP00231); Gastric Acid Production (SMP00589); Lafutidine H2-Antihistamine Action (SMP51038); Lansoprazole Action Pathway (SMP00227); Metiamide Action Pathway (SMP00735); Nizatidine Action Pathway (SMP00233); Omeprazole Action Pathway (SMP00226); Pantoprazole Action Pathway (SMP00228); Pirenzepine Action Pathway (SMP00246); Rabeprazole Action Pathway (SMP00229); Ranitidine Action Pathway (SMP00230); Roxatidine acetate Action Pathway (SMP00734)

## Gene Ontology
Biological process: small molecule metabolic process; one-carbon metabolic process; bicarbonate transport
Cellular component: cytosol; Golgi apparatus
Component: cell part; intracellular part; cytoplasm
Function: ion binding; cation binding; metal ion binding; binding; catalytic activity; transition metal ion binding; zinc ion binding; lyase activity; carbon-oxygen lyase activity; hydro-lyase activity; carbonate dehydratase activity
Molecular function: metal ion binding; zinc ion binding; carbonate dehydratase activity
Process: metabolic process; cellular metabolic process; one-carbon metabolic process

## References
PMID 15489334, PMID 3104879, PMID 2121614, PMID 4217196, PMID 4625868, PMID 4632246, PMID 4207120, PMID 10550681, PMID 16807956, PMID 16686544, PMID 17127057, PMID 19186056, PMID 19206230, PMID 18618712, PMID 4622589, PMID 804171, PMID 6430186, PMID 15299369, PMID 8057362, PMID 7932756, PMID 12009884, PMID 16870440, PMID 16506782, PMID 17314045, PMID 17407288, PMID 6781336, PMID 7866410

Protein: Carbonic anhydrase 1 (gene CA1, UniProt P00915, HMDBP02057, locus 8q21.2); also called CA-I, CAB, Carbonate dehydratase I, Carbonic anhydrase B, Carbonic anhydrase I